MNXR158960: Hydrolysis of ibuprofen-CoA in hepatocytes

Reaction: Ibuprofen-S (MNXM1093222) + CoA (MNXM727276) = Ibuprofen-CoA-S form (MNXM1093224) + H2O (WATER)
Not balanced or not checked.
Compounds:
- Ibuprofen-S (MNXM1093222; biggM:ibup__S)
- CoA (MNXM727276; chebi:57287), C21H32N7O16P3S, charge -4, SMILES CC(C)(COP(=O)([O-])OP(=O)([O-])OC[C@H]1O[C@@H](N2C=NC3=C2N=CN=C3N)[C@H](O)[C@@H]1OP(=O)([O-])[O-])[C@@H](O)C(=O)NCCC(=O)NCCS
- Ibuprofen-CoA-S form (MNXM1093224; biggM:ibupcoa__S)
- H2O (WATER; mnx:WATER), H2O, charge 0, SMILES [H]O[H]

The same reaction in each source database:
- BiGG IBUP_SACOT2 (Hydrolysis of ibuprofen-CoA in hepatocytes): Coenzyme A + H+ + Ibuprofen-S = H2O H2O + Ibuprofen-CoA-S form
